Organism: Mus musculus

Receptors in cell-cell communication lists:
1. Cd40 (Tumor necrosis factor receptor superfamily member 5): listed by Baccin 2020, Cain 2020, ConnectomeDB2025, Skelly 2018; inferred from the human pair; secreted ligand; curators' verdict: not expressed; PMID 12818164
2. Lrp1 (Prolow-density lipoprotein receptor-related protein 1): listed by Baccin 2020, Cain 2020, ConnectomeDB2025, Skelly 2018; inferred from the human pair; secreted ligand; curators' verdict: not expressed; PMID 11705989
3. Bmpr2 (Bone morphogenetic protein receptor type-2): listed by Baccin 2020, Cain 2020, Skelly 2018; secreted ligand; curators' verdict: not expressed; PMID 15188402

Ligand: C4bp